pycard (ZFIN:ZDB-GENE-000511-2)
GO-CAM causal activity model. Organism: Danio rerio.

Annotated activities:
- pycard has Pyrin domain binding; input caspa [physical interaction: PMID 12464617]
- pycard acts causally upstream of or within positive regulation of endopeptidase activity [physical interaction: PMID 12464617]
- pycard acts causally upstream of or within defense response to bacterium [genetic interaction: PMID 27363812]
- pycard acts causally upstream of or within innate immune response [genetic interaction: PMID 29123523]